Nt5c2: innate immunity interactions
Curated in InnateDB. Organism: Mus musculus.

Nt5c2 interacts with Tal1 (physical association; Nt5c2 dna). chromatin immunoprecipitation assay, hematopoietic progenitor cell, hematopoietic cell line, PMID 19346495